INSR: pathway-derived functional interactions
Reactome functional interaction network. Organism: Homo sapiens.

INSR acts on [activation, inhibition, same complex, shared input] PTPN1.
INSR acts on [activation, inhibition] PTPN2.
INSR acts on [activation, same complex, same reaction, shared input] GRB10.
INSR acts on [activation] AKT2, CAV1, CBL, HRAS, PIK3CA, PIK3R1, PPP1CC, PPP1R3A, PRKCI, PRKCZ, SGK1, SH2B2, SORBS1.
INSR acts on and is inhibited (-) by [activation, inhibition, shared input] INPP5D.
INSR acts on and is inhibited (-) by [activation, inhibition] AKT1.
INSR inhibits (-) [inhibition, same complex, shared input] GRB2, IRS1, IRS2, SOS1.
INSR inhibits and is inhibited by (-) [inhibition, same complex, same reaction, shared input] SHC1.
INSR is acted on by [activation] PTPRA, RPS6KB1.
INSR is acted on by [expression control] CEBPB, NFIC, SP1.
INSR is functionally linked, without direction, to [activation, inhibition] DOK1.
INSR is functionally linked, without direction, to [same complex, same reaction, shared input] INS.
INSR is functionally linked, without direction, to [same complex, shared input] GRB14, NCK2, PDPK1, PTPN11.
INSR is functionally linked, without direction, to [same reaction] NOX4.